4,5-dimethyl-1,2-phenylenediamine
Homo sapiens, Comparative Toxicogenomics Database, MeSH C011793

4,5-dimethyl-1,2-phenylenediamine results in increased expression of mRNA:
- NFE2L2 (PMID 26862668)
